# References for The MS-L6 OxPhos Inhibitor (MS-L6) Family (TC 8.C.11)

Al Assi, A., S. Posty, F. Lamarche, A. Chebel, J. Guitton, C. Cottet-Rousselle, R. Prudent, L. Lafanechère, S. Giraud, P. Dallemagne, P. Suzanne, A. Verney, L. Genestier, M. Castets, E. Fontaine, M. Billaud, and M. Cordier-Bussat. (2024). A novel inhibitor of the mitochondrial respiratory complex I with uncoupling properties exerts potent antitumor activity. Cell Death Dis 15: 311.